Olfr1223 (MGI:MGI:3031057)
GO-CAM causal activity model. Organism: Mus musculus.

Annotated activities:
- Or4c118 acts causally upstream of or within G protein-coupled receptor signaling pathway [sequence alignment: PMID 14611657]
- Or4c118 acts causally upstream of or within sensory perception of smell [sequence alignment: PMID 14611657]
- Or4c118 has olfactory receptor activity [sequence alignment: PMID 14611657]
Other statements:
- Or4c118 (located in membrane) [sequence alignment: PMID 14611657]